Phosphatidylethanolamine Biosynthesis PE(11M3/11M5) (SMP0030373, PW031255)

Organism: Homo sapiens
Category: Metabolite Pathway / Metabolic

Reactions:
1. PC(11M3/11M5) + L-Serine => PS(11M3/11M5) + Choline; catalyst: Phosphatidylserine synthase 1 (PTDSS1); EC 2.7.8.-
2. PS(11M3/11M5) => PE(11M3/11M5) + Carbon dioxide; catalyst: Phosphatidylserine decarboxylase proenzyme (PISD)
3. Ethanolamine + Adenosine triphosphate => Adenosine diphosphate + Hydrogen Ion + O-Phosphoethanolamine; catalyst: Choline kinase alpha (CHKA); EC 2.7.1.82
4. Cytidine triphosphate + O-Phosphoethanolamine => CDP-Ethanolamine + Pyrophosphate; catalyst: Ethanolamine-phosphate cytidylyltransferase (PCYT2); EC 2.7.7.14
5. CDP-Ethanolamine + DG(11M3/11M5/0:0) => Cytidine monophosphate + PE(11M3/11M5); catalyst: Choline/ethanolaminephosphotransferase 1 (CEPT1)

Linked pathways:
Phosphatidylcholine Biosynthesis via PC(11M3/11M5)

Proteins:
Phosphatidylserine synthase 1 (PTDSS1, P48651); Phosphatidylserine decarboxylase proenzyme (PISD, Q9UG56); Ethanolamine-phosphate cytidylyltransferase (PCYT2, Q99447); Choline/ethanolaminephosphotransferase 1 (CEPT1, Q9Y6K0); Choline kinase alpha (CHKA, P35790)

Metabolites:
Adenosine diphosphate; Adenosine triphosphate; CDP-Ethanolamine; Carbon dioxide; Choline; Cytidine monophosphate; Cytidine triphosphate; DG(11M3/11M5/0:0); Ethanolamine; Hydrogen Ion; L-Serine; O-Phosphoethanolamine; PC(11M3/11M5); PE(11M3/11M5); PS(11M3/11M5); Pyrophosphate

Summary:
Phosphatidylethanolamines (PE) are a class of phospholipids that incorporate a phosphoric acid headgroup into a diacylglycerol backbone. They are the second most abundant phospholipid in eukaryotic cell membranes, and contrary to phosphatidylcholine, it is concentrated with phosphatidylserine in the cell membrane's inner leaflet. In Homo sapiens, there exist two phosphatidylethanolamine biosynthesis pathways. In the visualization, all enzymes that are dark green in colour are membrane-localized. The first pathway synthesizes phosphatidylethanolamine from ethanolamine via the Kennedy pathway. First, the cytosol-localized enzyme choline/ethanolamine kinase catalyzes the conversion of choline into phosphocholine. Second, choline-phosphate cytidylyltransferase, localized to the endoplasmic reticulum membrane, catalyzes the conversion of phosphocholine to CDP-choline. Last, choline/ethanolaminephosphotransferase catalyzes phosphatidylcholine biosynthesis from CDP-choline. It requires either magnesium or manganese ions as cofactors. Phosphatidylethanolamine is also synthesized from phosphatidylserine at the mitochondrial inner membrane by phosphatidylserine decarboxylase. Phosphatidylserine, itself, is synthesized using a base-exchange reaction with phosphatidylcholine. This reaction is catalyzed by phosphatidylserine synthase which is located in the endoplasmic reticulum membrane.

References:
PMID 22791820, PMID 10893425, PMID 19915674, PMID 1618328, PMID 16554811, PMID 15489334, PMID 9083101, PMID 14702039